EC 3.13.1.6: [CysO sulfur-carrier protein]-S-L-cysteine hydrolase (BRENDA)
MetaCyc pathways: L-cysteine biosynthesis V (mycobacteria)

Protein in Mycobacterium tuberculosis: mec (P9WHS1) [Burns 2005]
Substrates and products in Mycobacterium tuberculosis: [CysO sulfur-carrier protein]-Gly-NH-CH2-C(O)-S-L-cysteine + H2O -> [CysO sulfur-carrier protein]-Gly-NH-CH2-COOH + L-cysteine [Burns 2005]; [CysO sulfur-carrier protein]-His10-L-Ala-NH-CH2-C(O)-S-L-cysteine + H2O -> [CysO sulfur-carrier protein]-His-10-L-Ala-NH-CH2-COOH + L-cysteine [Burns 2005]; [CysO sulfur-carrier protein]-His10-L-Cys-NH-CH2-C(O)-S-L-cysteine + H2O -> [CysO sulfur-carrier protein]-His-10-L-Cys-NH-CH2-COOH + L-cysteine [Burns 2005]
Metals and ions in Mycobacterium tuberculosis: Zn2+ (presence of Zn2+ restores the activity lost by incubation with EDTA) [Burns 2005]
Inhibitors (-) in Mycobacterium tuberculosis: EDTA (complete loss of activity, presence of Zn2+ restores the activity) [Burns 2005]
Function in Mycobacterium tuberculosis: physiological function (in cysteine biosynthesis, cysteine synthase M catalyzes the addition of cysteine to the carboxy terminus of the protein-bound thiocarboxylate to generate a CysO-cysteine adduct. Protease Mec hydrolyzes the CysO-cysteine adduct to release cysteine and regenerate CysO) [Burns 2005]
Subunits in Mycobacterium tuberculosis: sequence contains the JAMM motif [Burns 2005]
Names used in Mycobacterium tuberculosis: CysO-cysteine peptidase [Burns 2005]; mec [Burns 2005]; Rv1334 [Burns 2005]

Protein in Mycobacterium tuberculosis H37Rv: mec (P9WHS1) [Burns 2005]
Substrates and products in Mycobacterium tuberculosis H37Rv: [CysO sulfur-carrier protein]-Gly-NH-CH2-C(O)-S-L-cysteine + H2O -> [CysO sulfur-carrier protein]-Gly-NH-CH2-COOH + L-cysteine [Burns 2005]; [CysO sulfur-carrier protein]-His10-L-Ala-NH-CH2-C(O)-S-L-cysteine + H2O -> [CysO sulfur-carrier protein]-His-10-L-Ala-NH-CH2-COOH + L-cysteine [Burns 2005]; [CysO sulfur-carrier protein]-His10-L-Cys-NH-CH2-C(O)-S-L-cysteine + H2O -> [CysO sulfur-carrier protein]-His-10-L-Cys-NH-CH2-COOH + L-cysteine [Burns 2005]

References:
[Burns 2005] Burns, K.; Baumgart, S.; Dorrestein, P.; Zhai, H.; McLafferty, F.; Begley, T. Reconstitution of a new cysteine biosynthetic pathway in Mycobacterium tuberculosis (2005), J. Am. Chem. Soc., 127, 11602-11603 .